Caption: Schematic diagram showing the possible role of AGAP001476 in anti-Plasmodium response via TEP1-mediated lysis. When Plasmodium is ingested through an infective blood meal, Plasmodium gametocytes undergo sexual reproduction and develop into ookinetes in the mosquito midgut. The ingestion of blood meal and Plasmodium traversal through the midgut epithelial cell induced the Toll pathway of innate immune responses, partly via a yet to be known signal through the innexon hemichannel. The expression of innexin AGAP001476 in midgut increases upon infection. It is uncertain how innexons containing AGAP001476 transduce signal from midgut to hemocytes and fat body. The induction of Toll pathway induces the expression of complement-like protein TEP1 and nutrient transport protein Vg, which inhibits TEP1 function. TEP1 then targets ookinetes that become exposed to the hemolymph in the basal lamina for killing. When innexons are blocked by carbenoxolone or innexin AGAP001476 is reduced by gene silencing, the induction of Toll pathway would become hampered. This leads to a reduced level of TEP1 released from hemocytes and thus formation of functional TEP1-LRIM1-APL1C complex. The elevated level of Vg from fat body cells in turn inhibits the action of the already reduced TEP1. The lowered bioavailability of functional TEP1 thus results in an increase of ookinete survival and oocyst number.
Paper: Innexin AGAP001476 Is Critical for Mediating Anti-Plasmodium Responses in Anopheles Mosquitoes. Michelle W. M. Li, et al. J Biol Chem. 2014 Sep 5;289(36):24885-24897. PMC4155657, F8
Pathway figure: Schematic diagram showing the possible role of AGAP001476 in anti-Plasmodium response via TEP1-mediated lysis
